Target: MTHFD1L
Organism: Homo sapiens
Identifier: Q6UB35
Protein name: Monofunctional C1-tetrahydrofolate synthase, mitochondrial

Regulation collected from pathway and interaction resources:
MYC (Myc proto-oncogene protein) activates MTHFD1L [SPIKE; PMID 17093053]
Signalling regulators without a cited paper, each acts on MTHFD1L: CDK2 [PhosphoSite, iPTMnet]
NR1I2 (Nuclear receptor subfamily 1 group I member 2) induces transcription of MTHFD1L [HTRI, HTRIdb, DoRothEA confidence D; PMID 19129222]
TP73 (Tumor protein p73) regulates transcription of MTHFD1L [HTRIdb; PMID 21245298]
hsa-miR-9 targets the mRNA of MTHFD1L [miRTarBase; PMID 37799388]
Phosphorylation at Ser357 by CDK2 [PhosphoSite]

Intercellular roles and location: intracellular